The Hydroxy/Aromatic Amino Acid Permease (HAAAP) Family (TC 2.A.42)
============================================================

Transporter Classification Database family. Class 2: Electrochemical Potential-driven Transporters; subclass 2.A: Porters (uniporters, symporters, antiporters). Superfamily: APC Superfamily. 13 transport systems.

2.A.42.1.1  Tyrosine permease Bacteria TyrP of E. coli (P0AAD4)
Substrates: tyrosine
Protein: tyrP (P0AAD4) - Tyrosine-specific transport system - Escherichia coli (strain K12) - 11 TMS - Cell inner membrane / Multi-pass membrane protein
PMIDs: 3049553, 9097040, 9278503, 16738553, 15919996
Pfam: PF03222

2.A.42.1.2  High affinity (3 μM tryptophan permease, Mtr. Also transports indole. It functions to scavenge trace amounts of tryptophan in the medium for protein synthesis when concentrations are very low (Gu et al. 2013).
Example: Mtr of E. coli (P0AAD2) [Bacteria]
Substrates: tryptophan, 1H-indole
Protein: mtr (P0AAD2) - Tryptophan-specific transport protein - Escherichia coli (strain K12) - 11 TMS - Cell inner membrane / Multi-pass membrane protein
PMIDs: 1987112, 2061290, 9278503, 16738553, 1904443, 7814318, 15919996
Pfam: PF03222

2.A.42.1.3  Low affinity (70 μM) tryptophan permease, coregulated with the enzyme tryptophanase. It functions in tryptohan degradation, yielding carbon and nitrogen (Gu et al. 2013).
Example: TnaB of E. coli [Bacteria]
Substrates: tryptophan
Protein: tnaB (P23173) - Low affinity tryptophan permease - Escherichia coli (strain K12) - 11 TMS - Cell inner membrane / Multi-pass membrane protein
PMIDs: 2022620, 7686882, 9278503, 16738553, 6268608, 15919996
Pfam: PF03222

2.A.42.1.4  Tyrosine permease (most similar in sequence to Mtr of E. coli)BacteriaTutB of Erwinia herbicola
Substrates: tyrosine
Protein: tutB (Q47825) - Tyrosine permease - Enterobacter agglomerans (Erwinia herbicola) (Pantoea agglomerans) - 12 TMS - Cell inner membrane / Multi-pass membrane protein
Pfam: PF03222

2.A.42.1.5  Putative aromatic amino acid permease
Example: Putative ArAA permease of Francisella tularensis [Bacteria]
Substrates: alpha-amino acid
Protein: Q5NFU3 - Aromatic amino acid transporter of the HAAAP family - Francisella tularensis subsp. tularensis (strain SCHU S4 / Schu 4) - 11 TMS - Cell inner membrane / Multi-pass membrane protein

2.A.42.1.6  γ-aminobutyric acid (GABA):Na+ symporter (Zhao et al. 2012). The GABA Km is 40 µM, and uptake is inhibited by L-Asn and L-Gln.
Example: GabP of Corynebacterium glutamicum [Actinobacteria]
Substrates: sodium(1+), gamma-aminobutyric acid
Protein: Q6M7P5 - Permease for amino acids and related compounds, fa - Corynebacterium glutamicum (strain ATCC 13032 / DSM 20300 / JCM 1318 / LMG 3730 / NCIMB 10025) - 11 TMS

2.A.42.1.7  Aromatic amino acid permease of 367 aas and 11 TMSs
Example: ArAAAP family member of Thermococcus barophilus
Substrates: alpha-amino acid
Protein: F0LJG4 - Aromatic amino acid permease - Thermococcus barophilus (strain DSM 11836 / MP) - 11 TMS

2.A.42.1.8  Uncharacterized amino acid uptake porter of 399 aas and 11 TMSs.
Example: UP of Candidatus Wolfebacteria bacterium
Protein: AKM78056.1 - hypothetical protein UX70_C0001G0331 - Candidatus Wolfebacteria bacterium GW2011_GWB1_47_1 - 11 TMS

2.A.42.2.1  Serine permease Bacteria SdaC of E. coli (P0AAD6)
Substrates: serine
Protein: sdaC (P0AAD6) - Serine transporter SdaC - Escherichia coli (strain K12) - 11 TMS - Cell inner membrane / Multi-pass membrane protein
PMIDs: 8026499, 9278503, 16738553, 8752353, 15919996
Pfam: PF03222

2.A.42.2.2  Threonine/Serine permease Bacteria TdcC of E. coli (P0AAD8)
Substrates: L-threonine, serine
Protein: tdcC (P0AAD8) - Threonine/serine transporter TdcC - Escherichia coli (strain K12) - 11 TMS - Cell inner membrane / Multi-pass membrane protein
PMIDs: 2660107, 3053659, 9278503, 16738553, 9498571, 15919996
Pfam: PF03222

2.A.42.2.3  Inner membrane transport protein YhjVBacteria
Example: YhjV of Escherichia coli
Substrates: melatonin, fluorescent dye
Protein: yhjV (P37660) - Inner membrane transport protein YhjV - Escherichia coli (strain K12) - 11 TMS - Cell inner membrane / Multi-pass membrane protein
PMIDs: 8041620, 9278503, 16738553, 15919996
Pfam: PF03222

2.A.42.2.4  Inner membrane inducible, anaerobic, cysteine uptake transport protein, CyuP (DlsT; YhaO) of 443 aas and 11 TMSs (Loddeke et al. 2017). It is in a bicistronic operon with CyuA, an iron-sulfur-containing cysteine desulfidase, and this operon is regulated by the CyuR protein and induced maximally under anaerobic conditions. L-cysteine, D-cysteine, and a few other sulfur-containing compounds can serve as inducers. This system has been characterized both in E. coli and in S. enterica (Loddeke et al. 2017).
Example: CyuP of Escherichia coli [Bacteria]
Protein: dlsT (P42628) - Probable serine transporter - Escherichia coli (strain K12) - 11 TMS - Cell inner membrane / Multi-pass membrane protein
PMIDs: 9278503, 16397293, 16738553, 15919996

2.A.42.2.5  Inner membrane transport protein YqeGBacteria
Example: YqeG of Escherichia coli
Protein: yqeG (P63340) - Inner membrane transport protein YqeG - Escherichia coli (strain K12) - 10 TMS - Cell inner membrane / Multi-pass membrane protein
PMIDs: 9278503, 16738553, 15919996
Pfam: PF03222